MNXR106015: Major Facilitator(MFS)

Reaction: acetate [side 1] + butanoate [side 2] = acetate [side 2] + butanoate [side 1]
Mass and charge balanced. Transport between compartments.
Compounds:
- acetate (MNXM26; chebi:30089), C2H3O2, charge -1, SMILES CC(=O)[O-]
- butanoate (MNXM458; chebi:17968), C4H7O2, charge -1, SMILES CCCC(=O)[O-]
EC numbers: 2.A.1.13.1

The same reaction in each source database:
- BiGG r2113 (Major Facilitator(MFS)): Acetate [cytosol] + Butyrate (n-C4:0) [extracellular] = Butyrate (n-C4:0) [cytosol] + Acetate [extracellular]
- VMH r2113: Acetate [extracellular] + Butyrate [cytosol] => Acetate [cytosol] + Butyrate [extracellular]
